Foxo1: innate immunity interactions
Curated in InnateDB. Organism: Mus musculus.

Adipoq interacts with Foxo1 (physical association; Adipoq dna). chromatin immunoprecipitation assay, fibroblast, embryonic fibroblast cell line, PMID 24291305
Ccr7 interacts with Foxo1 (physical association; Ccr7 dna). chromatin immunoprecipitation assay, effector T cell, spleen, PMID 23932570
Foxo1 interacts with Mir182 (transcriptional regulation; Mir182 rna, Foxo1 rna). enzymatic study, naive T cell, spleen, PMID 20935646
Foxo1 interacts with Tfeb (physical association; Tfeb dna). chromatin immunoprecipitation assay, fibroblast, embryonic fibroblast cell line, PMID 27777789
Foxo1 physically interacts with Il17ra (physical interaction; Il17ra dna). electrophoretic mobility supershift assay, PMID 21532575
Foxp3 interacts with Foxo1 (transcriptional regulation; Foxp3 dna). chromatin immunoprecipitation assay, natural T-regulatory cell, thymus, PMID 20467422
Il7r interacts with Foxo1 (physical association; Il7r dna). chromatin immunoprecipitation assay, effector T cell, spleen, PMID 23932570
Irf4 interacts with Foxo1 (physical association; Foxo1 dna). chromatin immunoprecipitation assay, CD8-positive, alpha-beta T cell, spleen, PMID 24056747
Retn interacts with Foxo1 (physical association; Retn dna). chromatin immunoprecipitation assay, fibroblast, embryonic fibroblast cell line, PMID 24291305
TSC2 interacts with Foxo1 (physical association). two hybrid, PMID 17077083; coimmunoprecipitation, brown fat cell, brown adipose tissue, PMID 17077083
Tcf7 interacts with Foxo1 (physical association; Tcf7 dna). chromatin immunoprecipitation assay, effector T cell, spleen, PMID 23932570